Drug: Fluoxymesterone (JAN/USP/INN)
KEGG drug D00327
Also called: Androxy (TN); Halotestin (TN)

[Properties]
Formula: C20H29FO3
Exact mass: 336.2101
Mol weight: 336.44

[Efficacy]
Antineoplastic, Replenisher (androgen), Androgen receptor agonist

[Diseases]
Primary hypogonadism (males)
Hypogonadotropic hypogonadism
Mammary cancer

[Targets]
NR3C4 (AR)

[Pathways of the targets]
Oocyte meiosis (hsa04114)
Pathways in cancer (hsa05200)

[Interactions]
Drug interaction

[Class]
Hormonal agent
DG01590  Androgen receptor agonist
DG02006  Testosterone

[Classification]
Anatomical Therapeutic Chemical (ATC) classification > G GENITO URINARY SYSTEM AND SEX HORMONES > G03 SEX HORMONES AND MODULATORS OF THE GENITAL SYSTEM > G03B ANDROGENS > G03BA 3-oxoandrosten (4) derivatives > G03BA01 Fluoxymesterone
Drug groups > Hormonal agent > DG01590  Androgen receptor agonist
Drug groups > Hormonal agent > DG02006  Testosterone
Target-based classification of drugs > Nuclear receptors > Estrogen like receptors > 3-Ketosteroid receptor > NR3C4 (AR)

[Comment]
ATC code: G03BA01

[Cross-references]
CAS: 76-43-7
PubChem: 7847393
ChEBI: 5120
LigandBox: D00327
J-GLOBAL: J1.474E
